Relations of Homo sapiens IGLV8-61 in Comparative Toxicogenomics Database, through Pathway Commons

IGLV8-61 is affected by pesticide [PMID 27406225].